PDE6H: innate immunity interactions
Curated in InnateDB. Organism: Homo sapiens.

AGTR1 interacts with PDE6H (physical association). two hybrid, PMID 25416956
APP interacts with PDE6H (physical association). protein array, PMID 21832049
PDE6H interacts with POLR2F (transcriptional regulation; PDE6H dna). chromatin immunoprecipitation assay, lymphocyte, Burkitt lymphoma cell line, PMID 23994473